Insulin synthesis and delivery to liver inhibits gluconeogenesis (Human)
Organism: Homo sapiens
Type: Gene Ontology causal activity model

Steps, upstream to downstream:
1. DNA-binding transcription factor activity, RNA polymerase II-specific, enabled by PDX1 [mutant phenotype: PMID 15862113]
   input: INS [PMID 15862113]
   occurs in: chromatin (part of pancreatic B cell) [PMID 15862113]
   part of: hormone biosynthetic process [PMID 15862113]
   small-molecule activator (+): glucose (located in cytoplasm)
   indirectly positively regulates (+) step 3 (INS hormone activity) [mutant phenotype: PMID 15862113]
2. serine-type endopeptidase activity, enabled by PCSK1 [sequence similarity: GO_REF:0000024]
   input: INS [PMID 32291281]
   occurs in: secretory granule (part of pancreatic B cell) [PMID 8916141]
   part of: insulin processing (part of hormone biosynthetic process) [PMID 32291281]
   directly positively regulates (+) step 3 (INS hormone activity) [sequence similarity: GO_REF:0000024]
3. hormone activity, enabled by INS [author statement without traceable support: PMID 14986111]
   occurs in: extracellular region [PMID 36309486]
   part of: negative regulation of gluconeogenesis [PMID 12754525]
   directly positively regulates (+) step 4 (INSR insulin receptor activity) [author statement without traceable support: PMID 14986111]
4. insulin receptor activity, enabled by INSR [direct assay: PMID 38056462]
   input: IRS1 [PMID 8396927]
   occurs in: plasma membrane (part of liver) [PMID 23137377]
   part of: negative regulation of gluconeogenesis [PMID 12754525]
   directly positively regulates (+) step 5 (IRS1 signaling receptor complex adaptor activity) [direct assay: PMID 38056462]
5. signaling receptor complex adaptor activity, enabled by IRS1 [direct assay: PMID 7493946]
   input: PIK3CG [PMID 7588273]
   occurs in: cytoplasm (part of liver) [PMID 19639489]
   part of: negative regulation of gluconeogenesis [PMID 31735358]
   directly positively regulates (+) step 6 (PIK3CG 1-phosphatidylinositol-3-kinase activity) [direct assay: PMID 7493946]
6. 1-phosphatidylinositol-3-kinase activity, enabled by PIK3CG [direct assay: PMID 11277933]
   input: AKT1 [PMID 24169049]
   occurs in: cytoplasm (part of liver) [PMID 12507995]
   part of: negative regulation of gluconeogenesis [PMID 33761593]
   directly positively regulates (+) step 7 (AKT1 protein serine/threonine kinase activity) [direct assay: PMID 11277933]
7. protein serine/threonine kinase activity, enabled by AKT1 [direct assay: PMID 10102273]
   input: FOXO1 [PMID 12754525]
   occurs in: cytoplasm (part of liver) [PMID 37453092]
   part of: negative regulation of gluconeogenesis [PMID 12754525]
   directly negatively regulates (-) step 8 (FOXO1 DNA-binding transcription factor activity) [direct assay: PMID 10102273]
8. DNA-binding transcription factor activity, enabled by FOXO1 [direct assay: PMID 17024043]
   occurs in: nucleus (part of liver) [PMID 25009184]
   part of: positive regulation of gluconeogenesis [PMID 17024043]
9. D-glucose transmembrane transporter activity, enabled by SLC2A1 [direct assay: PMID 18245775]
   glucose (located in extracellular region) => glucose (located in cytoplasm) [PMID 18245775]
   occurs in: plasma membrane (part of pancreatic B cell) [PMID 18245775]
   part of: D-glucose transmembrane transport [PMID 18245775]

Gene products: AKT1, FOXO1, INS, INSR, IRS1, PCSK1, PDX1, PIK3CG, SLC2A1